Reaction: H+ + NADPH + O2 + 2-Octaprenylphenol <-> H2O + NADP+ + 2-Octaprenyl-6-hydroxyphenol (SABIO-RK)
Pathways: Ubiquinone and other terpenoid-quinone biosynthesis
KEGG Reaction: R04987